SH3GL2: pathway-derived functional interactions
Reactome functional interaction network. Organism: Homo sapiens.

- SH3GL2 acts on [activation, same complex, shared input] EGF, EGFR, HGF, MET.
- SH3GL2 acts on [catalysis, same complex, shared input] RPS27A, UBA52, UBB, UBC.
- SH3GL2 is acted on by [activation, same complex, shared input] CBL.
- SH3GL2 is acted on by [activation] ROCK1, ROCK2.
- SH3GL2 is acted on by [catalysis, same complex, shared input] MAPK1, RPS6KA1, RPS6KA2, RPS6KA3, RPS6KA4, RPS6KA5, RPS6KA6.
- SH3GL2 is acted on by [catalysis] DNAL4, PTPN3.
- SH3GL2 is functionally linked, without direction, to [same complex, same reaction, shared input] AMPH, SYNJ1.
- SH3GL2 is functionally linked, without direction, to [same complex, shared input] AAK1, ACTR2, ACTR3, ADRB2, AGFG1, AP1B1, AP1G1, AP1M1, AP1M2, AP1S1, AP1S2, AP1S3, AP2A1, AP2A2, AP2B1, AP2M1, AP2S1, APOB, AREG, ARHGEF7, ARPC1A, ARPC2, ARPC3, ARPC4, ARPC5, ARRB1, ARRB2, AVP, AVPR2, BIN1, BTC, CD3D, CD3G, CD4, CD74, CDC42, CFTR, CHRM2, CLTA, CLTB, CLTC, CLTCL1, CTTN, DAB2, DNAJC6, DNM2, DVL2, EPGN, EPN1, EPN2, EPS15, EPS15L1, EREG, FCHO1, FCHO2, FNBP1, FNBP1L, FZD4, GAK, GAPVD1, GRB2, HBEGF, HGS, HIP1, HIP1R, HLA-DPA1, HLA-DPB1, HLA-DQA1, HLA-DQA2, HLA-DQB1, HLA-DQB2, HLA-DRA, HLA-DRB1, HLA-DRB3, HLA-DRB4, HLA-DRB5, HSPA8, IGF2R, IL7R, ITSN1, KIAA0319, KIF4A, KIF4B, L1CAM, LDLR, LDLRAP1, LRP2, M6PR, NECAP1, NGF, NTRK1, OCRL, PACSIN2, PICALM, PIK3C2A, RAB5A, REPS1, REPS2, SCARB2, SGIP1, SH3KBP1, SLC18A3, SLC2A8, SNX9, SPRY1, SPRY2, STAM, STAM2, STON2, SYNJ2, SYT1, SYT2, SYT9, TF, TFRC, TGFA, TGOLN2, TRIP10, VAMP2, VAMP3, VAMP4, VAMP7, VAMP8, WASL, WNT5A.
- SH3GL2 is functionally linked, without direction, to [same reaction] DNM1.
- SH3GL2 is functionally linked, without direction, to [shared input] ARF1.